Organism: Shewanellaceae
Source: RegPrecise 3
Regulator type: Transcription factor
Regulation mode: repressor
Genomes: Shewanella sp MR-7 (6 genes); Shewanella amazonensis SB2B (6 genes)
Most common sites: TTTTTGGAACGTTCCAATTT, AAATTGGAACGTTCCAAAAA, CAATTGGAACGTTCCAATTT, AAATTGGAACGTTCCAATTG

Regulated gene orthologs, most conserved first:
- manR1 (Transcriptional regulator of mannoside utilization, LacI family): 2 of 2 genomes (Shewmr7_3383, Sama_0565)
- mnnA1 (Alpha-1,2-mannosidase): 2 of 2 genomes (Shewmr7_3384, Sama_0564)
- mnnA2 (Alpha-1,2-mannosidase): 2 of 2 genomes (Shewmr7_3385, Sama_0563)
- manP1 (Predicted mannose transporter, GGP family): 2 of 2 genomes (Shewmr7_3386, Sama_0562)
- manK (Fructokinase in mannoside utilization gene cluster (EC 2.7.1.4)): 2 of 2 genomes (Shewmr7_3387, Sama_0561)
- manI (D-mannose isomerase (EC 5.3.1.7)): 2 of 2 genomes (Shewmr7_3388, Sama_0560)

Regulog: ManR1 - Shewanellaceae
Biological process: Mannose utilization; Mannosides utilization
Effector: Mannose
Regulator family: LacI
